ITSN2 (Homo sapiens): relations recorded in NCI Pathway Interaction Database
Pathway Commons derived these pairs by rule from the database's reactions. Any PMIDs belong to those reactions, and may not test the pair.

ITSN2 changes the state of CDC42 [PMID 1429634, 1439791, 1956381, 8798610, 8969170, 10523665 and 44 more].